MNXR165115: ABC-type xenobiotic transporter

Reaction: an oligomycin [side 1] + H(+) [side 2] + ADP [side 2] + phosphate [side 2] = an oligomycin [side 2] + ATP [side 2] + H2O [side 2]
Mass and charge balanced. Transport between compartments.
Compounds:
- an oligomycin (MNXM1096774; metacycM:CPD-11926)
- H(+) (MNXM1; mnx:PROTON), H, charge 1, SMILES [H+]
- ADP (MNXM40333; chebi:456216), C10H12N5O10P2, charge -3, SMILES NC1=NC=NC2=C1N=CN2[C@@H]1O[C@H](COP(=O)([O-])OP(=O)([O-])[O-])[C@@H](O)[C@H]1O
- phosphate (MNXM9; chebi:43474), HO4P, charge -2, SMILES [H]OP(=O)([O-])[O-]
- ATP (MNXM3; chebi:30616), C10H12N5O13P3, charge -4, SMILES NC1=NC=NC2=C1N=CN2[C@@H]1O[C@H](COP(=O)([O-])OP(=O)([O-])OP(=O)([O-])[O-])[C@@H](O)[C@H]1O
- H2O (WATER; mnx:WATER), H2O, charge 0, SMILES [H]O[H]
EC numbers: 7.6.2.2 (ABC-type xenobiotic transporter)

The same reaction in each source database:
- MetaCyc RXN-20868: ATP [inside] + an oligomycin [inside] + H2O [inside] => ADP [inside] + phosphate [inside] + an oligomycin [outside]
